Ziconotide
KEGG drug group DG00832

[Class]
* Cardiovascular agent
* DG01575  Calcium channel blocker
* DG01572  Calcium channel N type blocker

[Members]
* D06363  Ziconotide (USAN/INN)
* D08686  Ziconotide acetate  <US>

[Comment]
* ATC code: N02BG08
